Reaction: 1,2-Diacyl-sn-glycerol (1-(11Z)-octadecenoyl,2-(9Z)-octadecenoyl, 18:1(11Z)/18:1(9Z)) + ATP = 1-(11Z)-octadecenoyl,2-(9Z)-octadecenoyl-sn-glycerol 3-phosphate + ADP
Not balanced or not checked.
Compounds:
- 1,2-Diacyl-sn-glycerol (1-(11Z)-octadecenoyl,2-(9Z)-octadecenoyl, 18:1(11Z)/18:1(9Z)) (MNXM145566; biggM:12dgr18111Z1819Z)
- ATP (MNXM3; chebi:30616), C10H12N5O13P3, charge -4, SMILES NC1=NC=NC2=C1N=CN2[C@@H]1O[C@H](COP(=O)([O-])OP(=O)([O-])OP(=O)([O-])[O-])[C@@H](O)[C@H]1O
- 1-(11Z)-octadecenoyl,2-(9Z)-octadecenoyl-sn-glycerol 3-phosphate (MNXM145677; biggM:pa18111Z1819Z)
- ADP (MNXM40333; chebi:456216), C10H12N5O10P2, charge -3, SMILES NC1=NC=NC2=C1N=CN2[C@@H]1O[C@H](COP(=O)([O-])OP(=O)([O-])[O-])[C@@H](O)[C@H]1O

The same reaction in each source database:
- BiGG: ADP C10H12N5O10P2 + H+ + 1-(11Z)-octadecenoyl,2-(9Z)-octadecenoyl-sn-glycerol 3-phosphate = ATP C10H12N5O13P3 + 1,2-Diacyl-sn-glycerol (1-(11Z)-octadecenoyl,2-(9Z)-octadecenoyl, 18:1(11Z)/18:1(9Z))
- BiGG: ADP C10H12N5O10P2 + H+ + 1-(11Z)-octadecenoyl,2-(9Z)-octadecenoyl-sn-glycerol 3-phosphate = 1,2-Diacyl-sn-glycerol (1-(11Z)-octadecenoyl,2-(9Z)-octadecenoyl, 18:1(11Z)/18:1(9Z)) + ATP C10H12N5O13P3
- ModelSEED: ATP + 1,2-Diacyl-sn-glycerol (1-(11Z)-octadecenoyl,2-(9Z)-octadecenoyl, 18:1(11Z)/18:1(9Z)) = ADP + H+ + 1-(11Z)-octadecenoyl,2-(9Z)-octadecenoyl-sn-glycerol 3-phosphate

Names: Diacylglycerol kinase (18:1(11Z)/18:1(9Z)); Diacylglycerol kinase (18:1(11Z)/18:1(9Z)), chloroplast; diacylglycerol kinase (18:1(11Z)/18:1(9Z)); R_DAGK18111Z1819Z; diacylglycerol kinase (18:1(11Z)/18:1(9Z)), chloroplast; R_DAGK18111Z1819Zh

Source identifiers: BiGG DAGK18111Z1819Z, BiGG DAGK18111Z1819Zh, ModelSEED rxn34884, ModelSEED rxn34885
MetaNetX MNXR97102
